Relations of Homo sapiens FAM204A in Comparative Toxicogenomics Database, through Pathway Commons
This database curates links between chemicals and genes. Its gene-to-gene pairs are inferred by rule, often only because both genes are linked to the same chemical, so the cited papers may not show a direct effect.

FAM204A has its expression controlled by NOG [PMID 27188386].
FAM204A is affected by Zinc deficiency [PMID 18356318]; afimoxifene [PMID 21233418]; benzo[a]pyrene [PMID 22316170]; carbamazepine [PMID 25979313]; cyclosporin A [PMID 20106945]; dicrotophos [PMID 28302478]; dorsomorphin [PMID 27188386]; estrogen [PMID 21233418]; methyl methanesulfonate [PMID 23649840]; perfluorononanoic acid [PMID 32588087]; phenylmercury acetate [PMID 26272509, 27188386]; valproic acid [PMID 23179753, 25979313].